Subunit: NELFCD
Organism: Homo sapiens

Complexes listed under this subunit:
NELFCD, NELFA [PDB; PDB:5l3x]
NELFE x2, NELFCD x2, NELFB x2 [PDB; PDB:8jj6]
NELF: NELFE, NELFCD, NELFB, NELFA [CORUM, Compleat, ComplexPortal, SIGNOR; PMID 10199401, 37591184, 11387440, 27282391, 31123063, 14755292, 12612062; PDB:8JJ6, PDB:5L3X]